(9Z)-17-hydroxyoctadec-9-enoate 17-O-beta-D-glucoside + UDP-alpha-D-glucose = (9Z)-17-hydroxyoctadec-9-enoate 17-O-sophoroside + UDP + H(+)
Rhea reaction RHEA:60964

Participants:
- (9Z)-17-hydroxyoctadec-9-enoate 17-O-beta-D-glucoside [(9Z)-17-hydroxyoctadec-9-enoate 17-O-β-D-glucoside]: CHEBI:144057; formula C24H43O8, charge -1; SMILES CC(CCCCCC/C=C\CCCCCCCC(=O)[O-])O[C@@H]1O[C@H](CO)[C@@H](O)[C@H](O)[C@H]1O
- UDP-alpha-D-glucose [UDP-α-D-glucose(2−)]: CHEBI:58885; formula C15H22N2O17P2, charge -2; SMILES O=c1ccn([C@@H]2O[C@H](COP(=O)([O-])OP(=O)([O-])O[C@H]3O[C@H](CO)[C@@H](O)[C@H](O)[C@H]3O)[C@@H](O)[C@H]2O)c(=O)[nH]1
- (9Z)-17-hydroxyoctadec-9-enoate 17-O-sophoroside: CHEBI:144058; formula C30H53O13, charge -1; SMILES CC(CCCCCC/C=C\CCCCCCCC(=O)[O-])O[C@@H]1O[C@H](CO)[C@@H](O)[C@H](O)[C@H]1O[C@@H]1O[C@H](CO)[C@@H](O)[C@H](O)[C@H]1O
- UDP [UDP(3−)]: CHEBI:58223; formula C9H11N2O12P2, charge -3; SMILES O=c1ccn([C@@H]2O[C@H](COP(=O)([O-])OP(=O)([O-])[O-])[C@@H](O)[C@H]2O)c(=O)[nH]1
- H(+) [hydron]: CHEBI:15378; formula H, charge 1; SMILES [H+]
Reaction SMILES (left to right): CC(CCCCCC/C=C\CCCCCCCC(=O)[O-])O[C@@H]1O[C@H](CO)[C@@H](O)[C@H](O)[C@H]1O.O=C1C=CN([C@@H]2O[C@H](COP(=O)([O-])OP(=O)([O-])O[C@H]3O[C@H](CO)[C@@H](O)[C@H](O)[C@H]3O)[C@@H](O)[C@H]2O)C(=O)N1>>CC(CCCCCC/C=C\CCCCCCCC(=O)[O-])O[C@@H]1O[C@H](CO)[C@@H](O)[C@H](O)[C@H]1O[C@@H]1O[C@H](CO)[C@@H](O)[C@H](O)[C@H]1O.O=C1C=CN([C@@H]2O[C@H](COP(=O)([O-])OP(=O)([O-])[O-])[C@@H](O)[C@H]2O)C(=O)N1.[H+]
Status: approved, chemically balanced.

Enzymes curated in Swiss-Prot (1 proteins, 1 organisms):
- Starmerella bombicola (Yeast) (Candida bombicola): ugtB1, UDP-glucosyltransferase B1 (E9L011; experimental; PMID:26298016)

Literature: PMID:26298016, PMID:21456054
